# oclacitinib
Type: synthetic organic

Targets:
1. Janus kinase 1 [JAK1] (inhibitor, inhibition, non-selective; pIC50 8.0; human)
2. Janus kinase 2 [JAK2] (inhibitor, inhibition, non-selective; pIC50 7.8; human)
3. Janus kinase 3 [JAK3] (inhibitor, inhibition; pIC50 7.0; human)
4. tyrosine kinase 2 [TYK2] (inhibitor, inhibition, non-selective; pIC50 7.1; human)